MNXR202225: reaction in the MetaNetX namespace

Reaction: NADH + all-trans-13,14-dihydroretinoate + 2 H(+) = all-trans-13,14-dihydroretinal + NAD(+) + H2O
Mass and charge balanced.
Compounds:
- NADH (MNXM10; chebi:57945), C21H27N7O14P2, charge -2, SMILES NC(=O)C1=CN([C@@H]2O[C@H](COP(=O)([O-])OP(=O)([O-])OC[C@H]3O[C@@H](N4C=NC5=C4N=CN=C5N)[C@H](O)[C@@H]3O)[C@@H](O)[C@H]2O)C=CC1
- all-trans-13,14-dihydroretinoate (MNXM1378653; chebi:194183), C20H29O2, charge -1, SMILES CC1=C(/C=C/C(C)=C/C=C/C(C)CC(=O)[O-])C(C)(C)CCC1
- H(+) (MNXM1; mnx:PROTON), H, charge 1, SMILES [H+]
- all-trans-13,14-dihydroretinal (MNXM1378652; chebi:194182), C20H30O, charge 0, SMILES CC1=C(/C=C/C(C)=C/C=C/C(C)CC=O)C(C)(C)CCC1
- NAD(+) (MNXM8; chebi:57540), C21H26N7O14P2, charge -1, SMILES NC(=O)C1=CC=C[N+]([C@@H]2O[C@H](COP(=O)([O-])OP(=O)([O-])OC[C@H]3O[C@@H](N4C=NC5=C4N=CN=C5N)[C@H](O)[C@@H]3O)[C@@H](O)[C@H]2O)=C1
- H2O (WATER; mnx:WATER), H2O, charge 0, SMILES [H]O[H]

The same reaction in each source database:
- Rhea 75119: all-trans-13,14-dihydroretinal + NAD(+) + H2O = all-trans-13,14-dihydroretinoate + NADH + 2 H(+)
